MNXR194769: UDP-glucose--hexose-1-phosphate uridylyltransferase

Reaction: UDP-alpha-D-galactose + Galactose-1-phosphate uridylyltransferase = Enzyme-uridylyl complex + alpha-D-galactose 1-phosphate
Not balanced or not checked.
EC numbers: 2.7.7.12 (UDP-glucose--hexose-1-phosphate uridylyltransferase)

The same reaction in each source database:
- SABIO-RK 15307: UDP-D-galactose + Galactose-1-phosphate uridylyltransferase = alpha-D-Galactose 1-phosphate + Enzyme-uridylyl complex
